EPF2
Organism: Arabidopsis thaliana
Protein name: Protein EPIDERMAL PATTERNING FACTOR 2

Receptors in cell-cell communication lists:
1. BASL (Protein BREAKING OF ASYMMETRY IN THE STOMATAL LINEAGE): listed by PlantPhoneDB; from STRING
2. ERECTA (LRR receptor-like serine/threonine-protein kinase ERECTA): listed by PlantPhoneDB; from STRING; from BIOGRID; from literature
3. ERL1 (LRR receptor-like serine/threonine-protein kinase ERL1): listed by PlantPhoneDB; from STRING; from BIOGRID; from literature
4. ERL2 (LRR receptor-like serine/threonine-protein kinase ERL2): listed by PlantPhoneDB; from STRING; from literature
5. PSKR1 (Phytosulfokine receptor 1): listed by PlantPhoneDB; from STRING
6. TMM (Protein TOO MANY MOUTHS): listed by PlantPhoneDB; from STRING; from BIOGRID
7. YDA (Mitogen-activated protein kinase kinase kinase YODA): listed by PlantPhoneDB; from STRING